# TNNT2 mutation
KEGG variant 7139v1, Homo sapiens
Type: Loss of function
Gene: TNNT2  troponin T, cardiac muscle isoform 5

## Variations
* mutations; OmimVar: 191045

## Networks
* Cytoskeleton in muscle cells (nt06539)

## Diseases
* Dilated cardiomyopathy (H00294)
* Restrictive cardiomyopathy (H01219)

## References
* Ahmad F et al. The role of cardiac troponin T quantity and function in cardiac development and dilated cardiomyopathy. PLoS One 3:e2642 (2008) doi:10.1371/journal.pone.0002642
* Pettinato AM et al. Development of a Cardiac Sarcomere Functional Genomics Platform to Enable Scalable Interrogation of Human TNNT2 Variants. Circulation 142:2262-2275 (2020) doi:10.1161/CIRCULATIONAHA.120.047999
